Regulon: HexR1 regulon
Organism: Pseudomonas syringae pv. tomato str. DC3000
Source: RegPrecise 3
Regulator type: Transcription factor
Regulation mode: repressor (activator)
Size: 3 genes in 2 operons
Method: comparative genomics reconstruction; positions are relative to the first gene's start codon
Biological process: Central carbohydrate metabolism
Effector: 2-keto-3-deoxy-6-phosphogluconate
Regulator family: RpiR
Regulator locus tag: PSPTO5515
Regulog: HexR1 - Pseudomonadaceae

Regulated operons:
Operon aceE-aceF
  Sites: CTGTAGTTTTACTACTG at -179 (score 5.4); TTGTAGTAAAACTACAC at -127 (score 6.2)
  aceE (PSPTO5005): Pyruvate dehydrogenase E1 component (EC 1.2.4.1)
  aceF (PSPTO5006): Dihydrolipoamide acetyltransferase component of pyruvate dehydrogenase complex (EC 2.3.1.12)
Operon hexR1
  Site: ATGTAGTATAACTACAA at -61 (score 6.3)
  hexR1 (PSPTO5515): Central carbohydrate metabolism transcription regulator HexR, RpiR family
